11-peroxy-5Z,8Z,12E,14Z-eicosatetraenoate (Homo sapiens): relations recorded in Recon X
The pairs below are inferred automatically from reactions and complexes. Any citations are for those, not for the pair itself.

11-peroxy-5Z,8Z,12E,14Z-eicosatetraenoate is produced from arachidonate [PMID 2123555]; superoxide [PMID 2123555].
11-peroxy-5Z,8Z,12E,14Z-eicosatetraenoate is used to produce arachidonate [PMID 2123555]; monodehydro-L-ascorbate(1-) [PMID 2123555]; superoxide [PMID 2123555].
11-peroxy-5Z,8Z,12E,14Z-eicosatetraenoate reacts with L-ascorbate [PMID 2123555].